Organisms with evidence: Glycyrrhiza echinata, Glycine max
Source: MetaCyc

Reactions in order:
1. daidzein + a reduced [NADPH-hemoprotein reductase] + oxygen => 2'-hydroxydaidzein + an oxidized [NADPH-hemoprotein reductase] + H2O (EC 1.14.14.90)
   enzyme: daidzein,NADPH:oxygen oxidoreductase (2-hydroxylating), gene not recorded (protein isoflavone-2'-hydroxylase)
   enzyme: daidzein 2'-hydroxylase, gene not recorded (protein isoflavone 2'-hydroxylase)
   enzyme: daidzein 2'-hydroxylase [Glycyrrhiza echinata], encoded by CYP81E1
2. 2'-hydroxydaidzein + NADPH + H+ => (3R)-2'-hydroxydihydrodaidzein + NADP+ (EC 1.3.1.51)
   enzyme: 2-hydroxydaidzein reductase, gene not recorded (protein isoflavone reductase)
   enzyme: 2-hydroxydaidzein reductase [Glycine max], encoded by IFR; located in cytoplasm
3. daidzein + NADPH + H+ => (R)-dihydrodaidzein + NADP+ (EC 1.3.1.M28)
   enzyme: daidzein reductase, encoded by l-dznr (E1CIA4); cofactors: a [4Fe-4S] iron-sulfur cluster
4. (R)-dihydrodaidzein + a reduced [NADPH-hemoprotein reductase] + oxygen => (3R)-2'-hydroxydihydrodaidzein + an oxidized [NADPH-hemoprotein reductase] + H2O (EC 1.14.14.90)
   no enzyme is linked to this step in the database
5. (3R)-2'-hydroxydihydrodaidzein => 3,9-dihydroxypterocarp-6a-en + H2O
   no enzyme is linked to this step in the database
   follows step 2
6. 3,9-dihydroxypterocarp-6a-en => coumestrol
   no enzyme is linked to this step in the database

Genes (3): CYP81E1, IFR, l-dznr

The pathway described above is: coumestrol biosynthesis

Identifier: PWY-6332
Pathway class: Isoflavonoid Biosynthesis
Expected taxonomic range: Fabaceae
Expected taxonomic range: Fabaceae
